DUMP biosynthesis in Yersinia enterocolitica serotype O:8 / biotype 1B (strain NCTC 13174 / 8081)

Class: Pyrimidine metabolism

Sub-pathway: dUMP from dCTP (dUTP route)
Step 1 of 2: dCTP deaminase, gene dcd (YE2782), UniProt A1JTX3, EC 3.5.4.13
  dCTP + H2O + H(+) = dUTP + NH4(+) [RHEA:22680]
  Function: Catalyzes the deamination of dCTP to dUTP.
  Evidence for the pathway: by sequence model
Step 2 of 2: Deoxyuridine 5'-triphosphate nucleotidohydrolase, gene dut (YE0061), UniProt A1JHX0, EC 3.6.1.23
  dUTP + H2O = dUMP + diphosphate + H(+) [RHEA:10248]
  Cofactors: Mg(2+)
  Evidence for the pathway: by sequence model
